Category: Tektins
Organism: Homo sapiens
Source: HGNC, mainclass

Members (5):
TEKT1, TEKT2, TEKT3, TEKT4, TEKT5